Relations of Homo sapiens PER2 in Comparative Toxicogenomics Database, through Pathway Commons
Pathway Commons computed the links between genes from records about chemicals. Many just mean that two genes share a chemical or a treatment in the cited papers.

PER2 has its expression controlled by INS [PMID 28628672]; NOG [PMID 27188386].
PER2 is affected by (+)-epicatechin-3-O-gallate [PMID 29061316]; (-)-epigallocatechin 3-gallate [PMID 22079256, 29061316]; 17beta-estradiol [PMID 19484750, 31614463]; 3-isobutyl-1-methyl-7H-xanthine [PMID 28628672]; 4,4'-sulfonyldiphenol [PMID 28628672]; Aflatoxin B2 alpha [PMID 30157460]; Arsenic [PMID 30746931, 32525701]; Arsenic Trioxide [PMID 20458559, 26705709, 27829220]; CGP 52608 [PMID 28238834]; CGS-21680 [PMID 22923002]; aflatoxin B1 [PMID 30157460]; aldehyde [PMID 25014914]; benzo[a]pyrene [PMID 27901495]; benzo[e]pyrene [PMID 30157460]; bexarotene [PMID 17178900]; bisphenol A [PMID 28628672, 31601247]; butanal [PMID 26079696]; cadmium atom [PMID 24284285]; calcitriol [PMID 26485663]; copper(II) sulfate [PMID 19549813]; curcumin [PMID 17198877]; cyclosporin A [PMID 27989131]; dexamethasone [PMID 18787022, 23251369, 28628672, 29040059]; dicrotophos [PMID 28302478]; disodium selenite [PMID 18175754].
PER2 is affected by diuron [PMID 24172598]; dorsomorphin [PMID 27188386]; doxorubicin [PMID 29803840]; entinostat [PMID 27188386]; formaldehyde [PMID 20655997]; gallic acid [PMID 29061316]; gallocatechin [PMID 29061316]; hydrogen peroxide [PMID 20044591, 29061316, 30316844]; indometacin [PMID 28628672]; menadione [PMID 20044591]; methapyrilene [PMID 30157460]; methyl methanesulfonate [PMID 23649840, 26011545]; methylmercury chloride [PMID 28001369]; paracetamol [PMID 21420995, 32479839, 33387578]; pentanal [PMID 26079696]; perfluorononanoic acid [PMID 32588087]; phenobarbital [PMID 19084549, 19159669, 19270015]; phenol [PMID 17547211]; phenylmercury acetate [PMID 26272509, 27188386]; polyphenol [PMID 30316844]; potassium chromate [PMID 22079256]; prednisolone [PMID 16269518]; progesterone [PMID 20096720, 31298479]; propanal [PMID 26079696]; silicon dioxide [PMID 25895662].
PER2 is affected by sodium dodecyl sulfate [PMID 31734321]; sunitinib [PMID 31533062]; torcetrapib [PMID 23228038]; trichostatin A [PMID 24935251]; valproic acid [PMID 17292431, 17963808, 23179753, 24383497, 24935251, 25979313 and 3 more]; vorinostat [PMID 27188386].
PER2 is in a complex with RORA.